MNXR186908: reaction in the MetaNetX namespace

Reaction: (8Z,11Z,14Z,17Z)-eicosatetraenoyl-CoA + 2 FERRICYTOCHROME-B5 + 2 H2O = (11Z,14Z,17Z)-eicosatrienoyl-CoA + 2 FERROCYTOCHROME-B5 + O2
Not balanced or not checked.
Compounds:
- (8Z,11Z,14Z,17Z)-eicosatetraenoyl-CoA (MNXM1104574; chebi:74265), C41H62N7O17P3S, charge -4, SMILES CC/C=C\C/C=C\C/C=C\C/C=C\CCCCCCC(=O)SCCNC(=O)CCNC(=O)[C@H](O)C(C)(C)COP(=O)([O-])OP(=O)([O-])OC[C@H]1O[C@@H](N2C=NC3=C2N=CN=C3N)[C@H](O)[C@@H]1OP(=O)([O-])[O-]
- FERRICYTOCHROME-B5 (MNXM726595; seedM:cpd27029), C34H30FeN4O4*, charge -1, SMILES [*][Fe-]123N4C5=CC6=C(C=C)C(C)=C(C=C7C(C)=C(CCC(=O)[O-])C(=[N+]71)[CH+]C1=C(CCC(=O)[O-])C(C)=C(C=C4C(C=C)=C5C)N12)N63
- H2O (WATER; mnx:WATER), H2O, charge 0, SMILES [H]O[H]
- (11Z,14Z,17Z)-eicosatrienoyl-CoA (MNXM1363913; chebi:74328), C41H64N7O17P3S, charge -4, SMILES CC/C=C\C/C=C\C/C=C\CCCCCCCCCC(=O)SCCNC(=O)CCNC(=O)[C@H](O)C(C)(C)COP(=O)([O-])OP(=O)([O-])OC[C@H]1O[C@@H](N2C=NC3=C2N=CN=C3N)[C@H](O)[C@@H]1OP(=O)([O-])[O-]
- FERROCYTOCHROME-B5 (MNXM726613; seedM:cpd27031), C34H30FeN4O4*, charge -2, SMILES [*][Fe-2]123N4C5=CC6=C(C=C)C(C)=C(C=C7C(C)=C(CCC(=O)[O-])C(=[N+]71)[CH+]C1=C(CCC(=O)[O-])C(C)=C(C=C4C(C=C)=C5C)N12)N63
- O2 (MNXM735438; chebi:15379), O2, charge 0, SMILES O=O

The same reaction in each source database:
- ModelSEED rxn46503: O2 + 2 H+ + (11Z,14Z,17Z)-icosa-11,14,17-trienoyl-CoA + 2 FERROCYTOCHROME-B5 = 2 H2O + (8Z,11Z,14Z,17Z)-Icosatetraenoyl-CoA + 2 FERRICYTOCHROME-B5
